# N-carbamoylputrescine amidohydrolase
KEGG reaction R01152

Equation:
N-Carbamoylputrescine + H2O <=> Putrescine + CO2 + Ammonia

Compounds:
  H2O (C00001, H2O)
  CO2 (C00011, CO2)
  Ammonia (C00014, NH3)
  Putrescine (C00134, C4H12N2)
  N-Carbamoylputrescine (C00436, C5H13N3O)

Substrate-product pairs:
  Putrescine / N-Carbamoylputrescine (RC00096)

Pathways:
  Arginine and proline metabolism (map00330)
  Metabolic pathways (map01100)

Enzymes:
  N-carbamoylputrescine amidase (EC 3.5.1.53)

Orthologs:
  N-carbamoylputrescine amidase (aguB, K12251): Arabidopsis NLP1

Cross-references:
  RHEA: 22287
